# kug
Organism: Drosophila melanogaster
Protein name: Fat-like cadherin-related tumor suppressor homolog

Ligands in cell-cell communication lists:
1. kug (Fat-like cadherin-related tumor suppressor homolog): listed by FlyPhoneDB2; other; high rank; annotation